Caption: Active tumor targeting was achieved through the addition of the HCC-targeted SP94 peptide to the surface of the NPs. The thymine-capped PAMAM dendrimer/CaP complexes achieved highly efficient gene transfection efficacy by enhancing nuclear delivery of the pDNA. Furthermore, thymine-capped PAMAM dendrimers stimulate the STING pathway and serve as an adjuvant to promote the maturation of intratumoral DCs. Efficient tumor-targeted codelivery of PD-L1 siRNA and IL-2 pDNA achieves tumor-specific expression of IL-2 and down-regulation of PD-L1, increases infiltration and activation of CD8+ T cells in HCC, and induces a strong tumor-suppressive effect in HCC in synergy with a vaccine. CaP, calcium phosphate; TIDC, tumor-infiltrating dendritic cell; TT-LDCP NPs, tumor-targeted lipid-dendrimer-calcium-phosphate NPs; IFN-γ, interferon-γ.
Paper: Highly efficient and tumor-selective nanoparticles for dual-targeted immunogene therapy against cancer. Kuan-Wei Huang, et al. Sci Adv. 2020 Jan;6(3):eaax5032. PMC6962042, F1
Pathway figure: Highly efficient and tumor-selective nanoparticles for dual-targeted immunogene therapy against cancer
